Methoprene
Homo, Comparative Toxicogenomics Database, MeSH D008726

Methoprene results in increased expression of mRNA:
- CYP11A1 (PMID 19744992)
